# bZIP transcription factor complex, ATF2-DDIT3
Organism: Homo sapiens
Complex Portal accession: CPX-6415
Also called: DDIT3-ATF2 transcription factor complex; ATF2-GADD153/CHOP10 complex
Assembly: Heterodimer

Transcription factor complex which binds to a specific DNA consensus sequence to regulate transcription. The DNA recognition sequence depends on the composition of the bZIP dimer with the complex either binding to the preferred region of one of the partners or to a novel bZIP cognate site.

Properties: Dimerization is mediated by the basic leucine-zipper (bZIP) 60-80 amino acid domain, consisting of a highly conserved DNA binding basic region and a more diversified leucine zipper dimerization region. The latter domain adopts an alpha helical structure where leucine, or leucine-like, side chains line up on the same side of the helix and interact with the alpha helix of the leucine zipper of the other family member to enable dimer formation. DNA binding specificity appears to be linked to low-affinity binding sites which guide transcription factors to their cognate target sites.

Gene Ontology: regulation of transcription by RNA polymerase II (GO:0006357); nucleus (GO:0005634); RNA polymerase II transcription regulatory region sequence-specific DNA binding (GO:0000977); DNA-binding transcription factor activity, RNA polymerase II-specific (GO:0000981); RNA polymerase II transcription regulator complex (GO:0090575)

Components:
ATF2 (Cyclic AMP-dependent transcription factor ATF-2, UniProt P15336), 1 copy
DDIT3 (DNA damage-inducible transcript 3 protein, UniProt P35638), 1 copy

Evidence: physical interaction evidence used in manual assertion (ECO:0000353); intact:EBI-10891748
References: PMID 20102225, PMID 31799611, PMID 28186491, PMID 23661758